# ent-11beta-Hydroxycassa-12,15-diene
KEGG compound C20150

Properties
Formula: C20H32O
Exact mass: 288.2453
Mol weight: 288.47

Reactions
ent-Cassa-12,15-diene + Oxygen + [Reduced NADPH---hemoprotein reductase] <=> ent-11beta-Hydroxycassa-12,15-diene + [Oxidized NADPH---hemoprotein reductase] + H2O (R09866, EC 1.14.14.112, 1.14.13.145)

Pathways
Diterpenoid biosynthesis (map00904)
Biosynthesis of secondary metabolites (map01110)

Cross-references
PubChem: 135626610
